EBV-mediated oncogenic signaling pathway activation in EBV-positive diffuse large B-cell lymphoma of the elderly
EBV-positive diffuse large B-cell lymphoma of the elderly. Chi Young Ok, et al. Blood. 2013 Jul 18;122(3):328-340. PMC3779382, Figure 2

Schematic diagram of EBV-mediated oncogenic signaling pathway activation in EBV-positive diffuse large B-cell lymphoma of the elderly. LMP1 has a 6-transmembrane domain with a long cytoplasmic C-terminal chain. It can self-aggregate to activate itself constitutively and provide a platform to interact with downstream molecules. LMP1 provides a proliferation signal via activating NF-κB, PI3K/Akt, MEK-ERK, and JNK–AP-1 MAPK pathways. It also gives signal for cell cycle progression by enhancing cyclin-dependent kinase 2 and phosphorylation of Rb protein and by inhibiting p16 and p27. LMP1 can also activate bcl-2 to provide an antiapoptotic signal. CTAR1 can directly interact with TRAF1, 2, 3, and 5 to activate NF-κB, PI3K/Akt, MEK-ERK, and JNK–AP-1 MAPK pathways. CTAR2 needs TRADD to interact with TRAF2 to activate NF-κB. Both canonical and noncanonical pathways of NF-κB are activated to give proliferation signal to the nucleus. There are 3 putative JAK3-binding motifs between CTAR1 and CTAR2. However, this finding was not reproduced by others.- AP-1, activator protein 1; ERK, extracellular signal-regulated kinases; JAK3, Janus kinase 3; JNK, Jun amino-terminal kinases; MEK, MAPK/ERK kinase; PI3K, phosphatidylinositol 3-kinase; TRADD, tumor necrosis factor receptor type 1–associated DEATH domain; TRAF, tumor necrosis factor receptor–associated factor.

Text mining of the figure suggests these Homo sapiens genes: TRAF1, TRAF2, TRAF5, TRAF3, TRADD, CDK2
